Reaction: chlorophyllide a + NADP(+) = Photon (608 to 666 nm, orange/red) + monovinyl protochlorophyllide a + NADPH
Not balanced or not checked.

The same reaction in each source database:
- ModelSEED: NADPH + monovinyl protochlorophyllide a + photon (608 to 666 nm, orange/red) = NADP + Chlorophyllide

Names: protochlorophyllide oxidoreductase (light-dependent, 648 nm); R_PCHLD646OR

Source identifiers: ModelSEED rxn35406
MetaNetX MNXR180938
